Curated chemical-gene interactions, Comparative Toxicogenomics Database
Organism: Mus musculus

The compound results in increased expression of protein:
- Cdkn1a (PMID 30555576)

The compound results in increased phosphorylation of protein:
- Trp53 (PMID 30555576)

Interactions in context:
- APOE protein mutant form affects the susceptibility to the compound (PMID 9568736)
- APOE protein mutant form results in increased susceptibility to the compound (PMID 9409251)
- 3-(2,4-dichloro-5-methoxyphenyl)-2-sulfanyl-4(3H)-quinazolinone inhibits the reaction [Caffeine inhibits the reaction [the compound results in increased expression of CDKN1A protein]] (PMID 30555576)
- 3-methyladenine inhibits the reaction [Caffeine inhibits the reaction [the compound results in increased expression of CDKN1A protein]] (PMID 30555576)
- Caffeine inhibits the reaction [the compound results in increased expression of CDKN1A protein] (PMID 30555576)
- 3-(2,4-dichloro-5-methoxyphenyl)-2-sulfanyl-4(3H)-quinazolinone inhibits the reaction [Caffeine inhibits the reaction [the compound results in increased phosphorylation of TRP53 protein]] (PMID 30555576)
- 3-methyladenine inhibits the reaction [Caffeine inhibits the reaction [the compound results in increased phosphorylation of TRP53 protein]] (PMID 30555576)
- Acetylcysteine inhibits the reaction [the compound results in increased phosphorylation of TRP53 protein] (PMID 30555576)
- Caffeine inhibits the reaction [the compound results in increased phosphorylation of TRP53 protein] (PMID 30555576)

Effects on cell and tissue processes:
- [APOE protein mutant form affects the susceptibility to the compound] which results in increased lipid catabolic process, in Plasma (PMID 9568736)
- glabridin inhibits the reaction [[APOE protein mutant form affects the susceptibility to the compound] which results in increased lipid catabolic process], in Plasma (PMID 9568736)
- Quercetin inhibits the reaction [[APOE protein mutant form affects the susceptibility to the compound] which results in increased lipid catabolic process], in Plasma (PMID 9568736)
- the compound results in increased lipoprotein oxidation, in Macrophages, Cell Line (PMID 9409251)
- [APOE protein mutant form affects the susceptibility to the compound] which results in increased lipoprotein oxidation, in Plasma (PMID 9568736)
- [APOE protein mutant form results in increased susceptibility to the compound] which results in increased lipoprotein oxidation, in Plasma (PMID 9409251)
- glabridin inhibits the reaction [[APOE protein mutant form affects the susceptibility to the compound] which results in increased lipoprotein oxidation], in Plasma (PMID 9568736)
- Quercetin inhibits the reaction [the compound results in increased lipoprotein oxidation], in Macrophages, Cell Line (PMID 9409251)
- Quercetin inhibits the reaction [[APOE protein mutant form affects the susceptibility to the compound] which results in increased lipoprotein oxidation], in Plasma (PMID 9568736)
- Quercetin inhibits the reaction [[APOE protein mutant form results in increased susceptibility to the compound] which results in increased lipoprotein oxidation], in Plasma (PMID 9409251)
- the compound results in increased negative regulation of cell population proliferation, in NIH 3T3 Cells (PMID 30555576)
- Caffeine inhibits the reaction [the compound results in increased negative regulation of cell population proliferation], in NIH 3T3 Cells (PMID 30555576)
- the compound results in increased negative regulation of G2/M transition of mitotic cell cycle, in NIH 3T3 Cells (PMID 30555576)
- the compound results in increased oxidative stress-induced premature senescence, in NIH 3T3 Cells (PMID 30555576)
- [the compound results in increased oxidative stress-induced premature senescence] which results in increased expression of GLB1 protein, in NIH 3T3 Cells (PMID 30555576)
- 3-(2,4-dichloro-5-methoxyphenyl)-2-sulfanyl-4(3H)-quinazolinone inhibits the reaction [Caffeine inhibits the reaction [the compound results in increased oxidative stress-induced premature senescence]], in NIH 3T3 Cells (PMID 30555576)
- 3-(2,4-dichloro-5-methoxyphenyl)-2-sulfanyl-4(3H)-quinazolinone inhibits the reaction [Caffeine inhibits the reaction [[the compound results in increased oxidative stress-induced premature senescence] which results in increased expression of GLB1 protein]], in NIH 3T3 Cells (PMID 30555576)
- 3-methyladenine inhibits the reaction [Caffeine inhibits the reaction [the compound results in increased oxidative stress-induced premature senescence]], in NIH 3T3 Cells (PMID 30555576)
- 3-methyladenine inhibits the reaction [Caffeine inhibits the reaction [[the compound results in increased oxidative stress-induced premature senescence] which results in increased expression of GLB1 protein]], in NIH 3T3 Cells (PMID 30555576)
- Caffeine inhibits the reaction [the compound results in increased oxidative stress-induced premature senescence], in NIH 3T3 Cells (PMID 30555576)
- Caffeine inhibits the reaction [[the compound results in increased oxidative stress-induced premature senescence] which results in increased expression of GLB1 protein], in NIH 3T3 Cells (PMID 30555576)
- the compound results in increased positive regulation of apoptotic process, in NIH 3T3 Cells (PMID 30555576)

Compound: 2,2'-azobis(2-amidinopropane) (MeSH C046728)
